Organism: Homo sapiens

Complexes listed under this subunit:
- INTS3 x2, [this subunit] [PDB; PDB:7bv7]

Subunit: INTS6